Interleukin-5
Homo sapiens, Comparative Toxicogenomics Database, MeSH D015848

Effects on cell and tissue processes:
- Interleukin-5 results in increased cell chemotaxis, in Eosinophils (PMID 14528065)
